# G05477 + H2O <=> G10920 + N-Acetyl-D-glucosamine
KEGG reaction R11317

[Equation]
G05477 + H2O <=> G10920 + N-Acetyl-D-glucosamine

[Compounds]
H2O (C00001, H2O)
N-Acetyl-D-glucosamine (C00140, C8H15NO6)

[Pathways]
Various types of N-glycan biosynthesis (map00513)
Metabolic pathways (map01100)

[Enzymes]
beta-N-acetylhexosaminidase (EC 3.2.1.52)

[Orthologs]
beta-hexosaminidase Fdl (FDL, K20730)
